Organism: Edwardsiella ictaluri (strain 93-146)

Member: Phosphoenolpyruvate carboxykinase (ATP), gene pckA (NT01EI_3643), UniProt C5BGS4, EC 4.1.1.49
  oxaloacetate + ATP = phosphoenolpyruvate + ADP + CO2 [RHEA:18617]
  Cofactors: Mn(2+)
  Location: Cytoplasm
  Evidence for the pathway: by sequence model
Member: Glucose-6-phosphate isomerase, gene pgi (NT01EI_0210), UniProt C5B6Z1, EC 5.3.1.9
  alpha-D-glucose 6-phosphate = beta-D-fructose 6-phosphate [RHEA:11816]
  Location: Cytoplasm
  Function: Catalyzes the reversible isomerization of glucose-6-phosphate to fructose-6-phosphate.
  Evidence for the pathway: by sequence model

Pathway: gluconeogenesis (carbohydrate biosynthesis) in Edwardsiella ictaluri (strain 93-146).
